GAS6: pathway-derived functional interactions
Reactome functional interaction network. Organism: Homo sapiens.

- GAS6 acts on and is acted on by [activation, catalysis, same complex, shared input] FAM20C.
- GAS6 is acted on by [activation] FAM20A.
- GAS6 is acted on by [catalysis] FURIN, GGCX.
- GAS6 is functionally linked, without direction, to [same complex, shared input] MERTK.